Regulon: Crp regulon
Organism: Shewanella sediminis HAW-EB3
Source: RegPrecise 3
Regulator type: Transcription factor
Regulation mode: repressor (activator)
Size: 281 genes in 144 operons
Method: comparative genomics reconstruction; positions are relative to the first gene's start codon
Biological process: Carbon catabolism
Effector: Cyclic 3',5'-AMP
Regulator family: CRP
Regulator locus tag: Ssed_3873
Regulog: Crp - Shewanellaceae

Regulated operons:
Operon SO1410
  Sites: ATTCGCGAGCTCTGTCACGAAT at -154 (score 3.9); GTGCGTGATCCAATTCACCTTT at -113 (score 4.2)
  SO1410 (Ssed_4188): conserved domain protein
Operon sel1
  Site: ATTAGTGATATAAGTCAACTAA at -296 (score 4.3)
  sel1 (Ssed_3872): Sel1 domain protein repeat-containing protein precursor
Operon ygbA
  Site: TTTTGTGCACATCTTCATACTT at -187 (score 3.9)
  ygbA (Ssed_4199): nitrosative stress induced protein
Operon purH-purD
  Sites: GAGTGTGACGCTCTGCACAAAT at -282 (score 4); TATTGTGAAATCGTGCAGAAAA at -191 (score 4.2)
  purH (Ssed_0444): IMP cyclohydrolase (EC 3.5.4.10) / Phosphoribosylaminoimidazolecarboxamide formyltransferase (EC 2.1.2.3)
  purD (Ssed_0443): Phosphoribosylamine--glycine ligase (EC 6.3.4.13)
Operon Ssed_2855
  Site: AAAATTGATCTAGATCAATAAA at -49 (score 4.1)
  Ssed_2855: hypothetical protein
Operon icd
  Site: AAATGTGAGATTGCTCACTATT at -151 (score 4.7)
  icd (Ssed_3318): Isocitrate dehydrogenase [NAD] (EC 1.1.1.41)
Operon fadI-fadJ
  Site: AAGTTAGAATCAGATCACACTT at -151 (score 3.9)
  fadI (Ssed_1628): 3-ketoacyl-CoA thiolase (EC 2.3.1.16)
  fadJ (Ssed_1629): Enoyl-CoA hydratase (EC 4.2.1.17) / Delta(3)-cis-delta(2)-trans-enoyl-CoA isomerase (EC 5.3.3.8) / 3-hydroxyacyl-CoA dehydrogenase (EC 1.1.1.35) / 3-hydroxybutyryl-CoA epimerase (EC 5.1.2.3)
Operon crp
  Site: TTAGTTGACTTATATCACTAAT at -173 (score 3.8)
  crp (Ssed_3873): Cyclic AMP receptor protein Crp
Operon SO0439
  Site: ATTTGTGACCAAGTTCCCAAAC at -105 (score 4.3)
  SO0439 (Ssed_3193): hypothetical protein
Operon rarD
  Site: TAGAGTGATCCAGCTCACATAC at -88 (score 4.8)
  rarD (Ssed_0706): RarD protein
Operon SO2637
  Site: AATTGTGATCTGCGTGGCAATT at -136 (score 4.4)
  SO2637 (Ssed_1878): hypothetical protein
Operon SO1415
  Site: TTTTGTGGTGTACCTCAAGAAA at -95 (score 4.2)
  SO1415 (Ssed_4177): transcriptional regulator, TetR family
Operon SO1415
  Sites: ATTCGTGAAGCAGATCTCGAAG at -259 (score 3.9); TTACATGAGGTAACTCACAAAG at -136 (score 4.1)
  SO1415 (Ssed_4183): transcriptional regulator, TetR family
Operon SO0355-SO0354
  Site: GAATTTGTCATAGATCACATTT at -110 (score 3.9)
  SO0355 (Ssed_0331): long-chain-fatty-acid--CoA ligase (EC 6.2.1.3)
  SO0354 (Ssed_0330): inner membrane protein YrbG, predicted calcium/sodium:proton antiporter
Operon deoA-deoB-deoD-2
  Site: AAGTGTGATCTAAATCTATTTG at -134 (score 4)
  deoA (Ssed_3377): thymidine phosphorylase (EC 2.4.2.4)
  deoB (Ssed_3376): phosphopentomutase (EC 5.4.2.7)
  deoD-2 (Ssed_3375): purine nucleoside phosphorylase (EC 2.4.2.1)
Operon napD-napA-napG-napH-napB
  Site: ATCTGAGACATAGGTCACACAT at -187 (score 4.1)
  napD (Ssed_3956): periplasmic nitrate reductase component NapD
  napA (Ssed_3957): periplasmic nitrate reductase precursor (EC 1.7.99.4)
  napG (Ssed_3958): ferredoxin-type protein NapG (periplasmic nitrate reductase)
  napH (Ssed_3959): polyferredoxin NapH (periplasmic nitrate reductase)
  napB (Ssed_3960): nitrate reductase cytochrome c550-type subunit
Operon SO1419-SO1420
  Site: ATGTGTTAACTGGGTCAAATAT at -159 (score 4.2)
  SO1419 (Ssed_2279): lipoprotein, putative
  SO1420 (Ssed_2278): outer membrane porin, putative
Operon petA-petB-petC-sspA-sspB
  Site: TACTATGATCAAGCTCAAATTT at -132 (score 4.4)
  petA (Ssed_0801): ubiquinol-cytochrome C reductase iron-sulfur subunit (EC 1.10.2.2)
  petB (Ssed_0802): ubiquinol--cytochrome c reductase, cytochrome B subunit (EC 1.10.2.2)
  petC (Ssed_0803): ubiquinol cytochrome C oxidoreductase, cytochrome C1 subunit
  sspA (Ssed_0804): stringent starvation protein A
  sspB (Ssed_0805): stringent starvation protein B
Operon icd
  Site: AAGTGTGATCTGCGCCAAGTTG at -275 (score 3.9)
  icd (Ssed_1883): isocitrate dehydrogenase [NADP] (EC 1.1.1.42); monomeric isocitrate dehydrogenase [NADP] (EC 1.1.1.42)
Operon SO0141
  Site: ATCATTGATAAATATAACAAAA at -198 (score 3.7)
  SO0141 (Ssed_4373): sensory box/GGDEF family protein
Operon ycbW
  Site: TATTGTTATTCAACTCATATTT at -94 (score 4.6)
  ycbW (Ssed_2474): probable membrane protein YcbW
Operon Sfri_2271-Sfri_2272-Sfri_2273-Sfri_2274
  Site: CAACTTGATTTCGCTCAAGTAT at -165 (score 3.8)
  Sfri_2271 (Ssed_1826): permease of the major facilitator superfamily
  Sfri_2272 (Ssed_1827): hypothetical protein
  Sfri_2273 (Ssed_1828): nitrogen regulatory protein P-II
  Sfri_2274 (Ssed_1829): hypothetical protein
Operon tsx
  Site: CTGTGTGAGGATAAACACAATT at -245 (score 3.9)
  tsx (Ssed_3379): nucleoside-specific channel-forming protein, Tsx
Operon Ssed_4426-SO4505-SO4506-SO4507-SO4508-SO4509-fdhB-1-SO4511
  Sites: ATGCGTGATCTCTCTCATTTAA at -217 (score 4.1); ATTGATGATCCAGCTCAAGTTA at -123 (score 3.9)
  Ssed_4426: hypothetical protein
  SO4505 (Ssed_4425): hypothetical protein probably related to Formate dehydrogenase function
  SO4506 (Ssed_4424): iron-sulfur cluster-binding protein
  SO4507 (Ssed_4423): putative formate dehydrogenase-specific chaperone
  SO4508 (Ssed_4422): formate dehydrogenase subunit or accessory protein
  SO4509 (Ssed_4421): formate dehydrogenase-O, major subunit (EC 1.2.1.2)
  fdhB-1 (Ssed_4420): formate dehydrogenase-O, iron-sulfur subunit (EC 1.2.1.2); putative formate dehydrogenase iron-sulfur subunit (EC 1.2.1.2)
  SO4511 (Ssed_4419): formate dehydrogenase -O, gamma subunit (EC 1.2.1.2)
Operon SO2797
  Site: TTCTGTGACATGGGTTACACTC at -53 (score 3.8)
  SO2797 (Ssed_1830): glutaredoxin
Operon cadC-SO0941
  Site: CAGTGTGATTTTGTTCGCAAAA at -147 (score 4.7)
  cadC (Ssed_0883): transcriptional regulator-related protein
  SO0941 (Ssed_0884): hypothetical protein
Operon pckA
  Site: AAACACGATCTTCCTCACACAT at -142 (score 4.1)
  pckA (Ssed_4362): phosphoenolpyruvate carboxykinase [ATP] (EC 4.1.1.49)
Operon sfcA
  Site: AAACGCAACAAAGATCACACTT at -87 (score 3.7)
  sfcA (Ssed_3518): NAD-dependent malic enzyme (EC 1.1.1.38)
Operon Sama_2899
  Site: ATGTGTGACCAGGTTCACAATT at -184 (score 5.1)
  Sama_2899 (Ssed_3566): transcriptional regulator, LysR family
Operon SO3987
  Sites: AAACTCAATATAGTTCACATTT at -321 (score 3.9); GGATATGATCTAAATCACACTG at -147 (score 3.9)
  SO3987 (Ssed_0816): hypothetical protein
Operon Spea_3921
  Site: TCTTGTGATACAGGTCACATTA at -42 (score 5)
  Spea_3921 (Ssed_0288): hypothetical protein
Operon fadD-2
  Site: TAATGTGATCTATTTCTCATAT at -135 (score 5.4)
  fadD-2 (Ssed_3695): long-chain-fatty-acid--CoA ligase (EC 6.2.1.3)
Operon fkpA
  Site: CAATGTAATTGGAATAACGTAT at -96 (score 3.9)
  fkpA (Ssed_0918): FKBP-type peptidyl-prolyl cis-trans isomerase FkpA precursor (EC 5.2.1.8)
Operon sdhC-SO1927.1-sdhA-sdhB-sucA-sucB-sucC-sucD
  Site: GATCGTGACCTGTGTCACAGTT at -86 (score 4.2)
  sdhC (Ssed_2818): Succinate dehydrogenase cytochrome b-556 subunit
  SO1927.1 (Ssed_2817): Succinate dehydrogenase hydrophobic membrane anchor protein
  sdhA (Ssed_2816): succinate dehydrogenase flavoprotein subunit (EC 1.3.99.1)
  sdhB (Ssed_2815): succinate dehydrogenase iron-sulfur protein (EC 1.3.99.1)
  sucA (Ssed_2814): 2-oxoglutarate dehydrogenase E1 component (EC 1.2.4.2)
  sucB (Ssed_2813): dihydrolipoamide succinyltransferase component (E2) of 2-oxoglutarate dehydrogenase complex (EC 2.3.1.61)
  sucC (Ssed_2812): succinyl-CoA ligase [ADP-forming] beta chain (EC 6.2.1.5)
  sucD (Ssed_2811): succinyl-CoA ligase [ADP-forming] alpha chain (EC 6.2.1.5)
Operon SO3774
  Site: AATGGTGTCCCTCGTCACATTT at -162 (score 4)
  SO3774 (Ssed_3846): proline dehydrogenase (EC 1.5.99.8) (Proline oxidase) / delta-1-pyrroline-5-carboxylate dehydrogenase (EC 1.5.1.12)
Operon SO3553
  Site: GTAAGTGCTACGCATCACATTT at -233 (score 4.1)
  SO3553 (Ssed_1334): putative sulfate permease
Operon nrfA
  Sites: AAGTGTGAGCAACACCACATTT at -154 (score 4.6); CATTTTGATCTACCGCATACTT at -131 (score 3.9)
  nrfA (Ssed_0931): cytochrome c552 precursor (EC 1.7.2.2)
Operon fixA-fixB-fixC-fixX
  Site: AAGTGTGACCCGCCTAACATTA at -306 (score 4.8)
  fixA (Ssed_3230): electron transfer flavoprotein, beta subunit FixA
  fixB (Ssed_3231): electron transfer flavoprotein, alpha subunit FixB
  fixC (Ssed_3232): probable electron transfer flavoprotein-quinone oxidoreductase FixC (EC 1.5.5.-)
  fixX (Ssed_3233): ferredoxin-like protein FixX
Operon Ssed_3715-SO3681-Shewana3_3248
  Site: CAGTGTGATCTCGATCAACTTC at -111 (score 4.2)
  Ssed_3715: hypothetical protein
  SO3681 (Ssed_3714): universal stress protein family
  Shewana3_3248 (Ssed_3713): UspA domain-containing protein
Operon nadC
  Site: AAAATAGATCTACTTCACCTAT at -127 (score 3.9)
  nadC (Ssed_1560): di-and tricarboxylate transporter
Operon gloA
  Site: TTTTGTAATTTTTTAAACAGTA at -312 (score 3.8)
  gloA (Ssed_2709): lactoylglutathione lyase (EC 4.4.1.5)
Operon Sbal_1323-Sbal_1324-Sbal_1325-Sden_0716-Sbal_1327
  Site: ATCTGTGATGCAAGTCGCAATC at -140 (score 4.3)
  Sbal_1323 (Ssed_1121): HTH-type transcriptional regulator BetI
  Sbal_1324 (Ssed_1120): betaine aldehyde dehydrogenase (EC 1.2.1.8)
  Sbal_1325 (Ssed_1119): choline dehydrogenase (EC 1.1.99.1)
  Sden_0716 (Ssed_1118): predicted choline transporter BetT-II
  Sbal_1327 (Ssed_1117): conserved hypothetical protein 2001
Operon apbE
  Site: ATATTTGACCCAGTTAACACAT at -209 (score 4.5)
  apbE (Ssed_2280): thiamin biosynthesis lipoprotein ApbE
Operon SO4154
  Site: ATATTTGATATGTATCACCTCA at -9 (score 4.4)
  SO4154 (Ssed_4064): transcriptional regulator, LysR family
Operon SO3090-SO3091-Ssed_1625-SO3093-SO3094-SO3095
  Site: AAGTGTGATCTGATTCTAACTT at -316 (score 4.6)
  SO3090 (Ssed_1627): MoxR-like ATPase in aerotolerance operon
  SO3091 (Ssed_1626): Conserved hypothetical protein
  Ssed_1625: hypothetical protein
  SO3093 (Ssed_1624): von Willebrand factor type A domain protein
  SO3094 (Ssed_1623): TPR domain protein in aerotolerance operon
  SO3095 (Ssed_1622): hypothetical protein
Operon cytcB
  Site: AAATATTACCTCGATCACATAA at -96 (score 4.5)
  cytcB (Ssed_0094): diheme cytochrome c4
Operon ccmA-ccmB-ccmC-ccmD-ccmE
  Site: TTTTGTGATTTCAATCAAAGCT at -223 (score 4.5)
  ccmA (Ssed_4287): ABC transporter involved in cytochrome c biogenesis, ATPase component CcmA
  ccmB (Ssed_4288): ABC transporter involved in cytochrome c biogenesis, CcmB subunit
  ccmC (Ssed_4289): cytochrome c-type biogenesis protein CcmC, putative heme lyase for CcmE
  ccmD (Ssed_4290): cytochrome c-type biogenesis protein CcmD, interacts with CcmCE
  ccmE (Ssed_4291): cytochrome c-type biogenesis protein CcmE, heme chaperone
Operon Ssed_2897
  Site: TAAAGTGATTTAGATCGCGTTT at -173 (score 4.7)
  Ssed_2897: hypothetical protein
Operon acnB
  Site: GAGTGTGATCTGATTCAAACTT at -141 (score 4.4)
  acnB (Ssed_0438): aconitate hydratase 2 (EC 4.2.1.3) @ 2-methylisocitrate dehydratase (EC 4.2.1.99)
Operon scyA
  Site: AGCTTTGATTGAAATCACAAAA at -145 (score 4.4)
  scyA (Ssed_4286): cytochrome c-type protein
Operon argR
  Site: ATTTTTGTTCTACATCAATAAA at -254 (score 3.8)
  argR (Ssed_0951): arginine pathway regulatory protein ArgR, repressor of arg regulon
Operon Sputcn32_0539
  Site: ATTCATGATCCACTTCACCTAG at -154 (score 4.2)
  Sputcn32_0539 (Ssed_0457): mechanosensitive ion channel
Operon hemG-SO3719
  Sites: ATTTGTGATGCAGGTAAAATTT at -120 (score 4.9); TGCCGTGATCTGTTTCATGTAA at -78 (score 4)
  hemG (Ssed_3790): protoporphyrinogen IX oxidase, oxygen-independent, HemG (EC 1.3.-.-)
  SO3719 (Ssed_3789): hypothetical protein
Operon narQ-narP
  Site: AAATGTGGTGTTGCTCACACTT at -113 (score 4.8)
  narQ (Ssed_0930): Nitrate/nitrite sensor protein (EC 2.7.3.-)
  narP (Ssed_0929): Nitrate/nitrite response regulator protein
Operon udp
  Site: AAGTGTGATCGAGCTAACCTTT at -92 (score 4.7)
  udp (Ssed_0461): Uridine phosphorylase (EC 2.4.2.3)
Operon udp
  Site: CAATGTAATATGCAAAACATTT at -84 (score 3.9)
  udp (Ssed_2504): Uridine phosphorylase (EC 2.4.2.3)
Operon SO4520
  Site: AAACATGACTTGCTTAACAAAA at -203 (score 4)
  SO4520 (Ssed_4414): Oxygen-independent coproporphyrinogen III oxidase, putative
Operon SO2757
  Site: ATTTGGGATCAATATCACCTTT at -226 (score 4.5)
  SO2757 (Ssed_1847): Histidine permease YuiF
Operon feoA-feoB
  Sites: AAGTGTGATCTTGGTCACGCTA at -275 (score 4.9); AGTTGAGACTTTTGTCACATAA at -158 (score 4.3)
  feoA (Ssed_1531): Ferrous iron transport protein A
  feoB (Ssed_1532): Ferrous iron transport protein B
Operon fadE2
  Site: AATTGTGATTATGATCAATAAA at -71 (score 4.5)
  fadE2 (Ssed_1999): Acyl-CoA dehydrogenase, short-chain specific (EC 1.3.99.2)
Operon SO2535
  Site: TTTATTGATCATAATCACAATT at -191 (score 4.5)
  SO2535 (Ssed_2000): Predicted glutamine amidotransferase
Operon atoB-mmsA-SO1679-SO1680-SO1681-mmsB-fabG
  Site: TTAATTGAGCAAGATCACACTT at -92 (score 4.3)
  atoB (Ssed_1473): 3-ketoacyl-CoA thiolase [isoleucine degradation] (EC 2.3.1.16)
  mmsA (Ssed_1474): methylmalonate-semialdehyde dehydrogenase (EC 1.2.1.27)
  SO1679 (Ssed_1475): branched-chain acyl-CoA dehydrogenase (EC 1.3.99.12)
  SO1680 (Ssed_1476): enoyl-CoA hydratase [valine degradation] (EC 4.2.1.17) / enoyl-CoA hydratase [isoleucine degradation] (EC 4.2.1.17)
  SO1681 (Ssed_1477): 3-hydroxyisobutyryl-CoA hydrolase (EC 3.1.2.4)
  mmsB (Ssed_1478): 3-hydroxyisobutyrate dehydrogenase (EC 1.1.1.31)
  fabG (Ssed_1479): 3-hydroxyacyl-CoA dehydrogenase [isoleucine degradation] (EC 1.1.1.35)
Operon cytcB
  Site: AAATATTACCTCGATCACATAA at -96 (score 4.5)
  cytcB (Ssed_0094): Cytochrome c4
Operon map
  Site: TATTGAGAGAGCAAACACAAAT at -91 (score 3.9)
  map (Ssed_3162): methionine aminopeptidase (EC 3.4.11.18)
Operon phk
  Sites: CCATGTGACGCAGATCACAGTT at -238 (score 4.4); AAATAAGATGTAGAACACATTT at -97 (score 4.2)
  phk (Ssed_1186): Xylulose-5-phosphate phosphoketolase (EC 4.1.2.9)
Operon SO1539
  Site: AATAGTGAGCAATCTCACATTT at -103 (score 4.8)
  SO1539 (Ssed_3317): Probable acylaminoacyl-peptidase (EC 3.4.19.1)
Operon engB
  Site: TTATGTGATCGAGGTAATATTT at -95 (score 4.7)
  engB (Ssed_0095): GTP-binding protein EngB
Operon Spea_3089
  Site: TTTTGTACTGTTTTTAAAATAA at -227 (score 3.8)
  Spea_3089 (Ssed_3418): hypothetical protein
Operon Spea_3089
  Site: ATTTCAGATATAAATCAAAAAA at -227 (score 3.9)
  Spea_3089 (Ssed_3419): hypothetical protein
Operon hemC-hemD-hemX-hemY
  Site: AAATGAGATCAAGATCACACTT at -133 (score 4.9)
  hemC (Ssed_4133): Porphobilinogen deaminase (EC 2.5.1.61)
  hemD (Ssed_4134): Uroporphyrinogen-III synthase (EC 4.2.1.75)
  hemX (Ssed_4135): Homolog of E. coli HemX protein
  hemY (Ssed_4136): HemY domain-containing protein
Operon cdd
  Site: AAATGGGAGCTGGATCTCATCA at -82 (score 3.9)
  cdd (Ssed_2618): cytidine deaminase (EC 3.5.4.5)
Operon lipB-lipA
  Site: AAATGTGATCTAGCTTACATTT at -75 (score 5.3)
  lipB (Ssed_3491): Octanoate-[acyl-carrier-protein]-protein-N-octanoyltransferase
  lipA (Ssed_3492): Lipoate synthase
Operon prmA-nifR3-fis
  Site: TAATGTGATTGGTATTACAATA at -53 (score 5)
  prmA (Ssed_4117): ribosomal protein L11 methyltransferase (EC 2.1.1.-)
  nifR3 (Ssed_4118): tRNA dihydrouridine synthase B (EC 1.-.-.-)
  fis (Ssed_4119): DNA-binding protein Fis
Operon fumB
  Site: AAATGTGATATTCCCCTAAAAG at -194 (score 3.8)
  fumB (Ssed_2358): Fumarate hydratase class I, aerobic (EC 4.2.1.2)
Operon SO2753
  Site: AAGTGTGATCTTGGTCGGTAAA at -257 (score 3.8)
  SO2753 (Ssed_1852): prolyl endopeptidase (EC 3.4.21.26)
Operon SO3421
  Site: AGTCGTGATCTAAATCACGTTT at -236 (score 4.9)
  SO3421 (Ssed_1170): b-type cytochrome, putative
Operon SO1064-slyX-SO1061-spaP-SO1059
  Site: ATACGTTATTCCAATTACATTG at -148 (score 3.8)
  SO1064 (Ssed_0917): FOG: WD40 repeat
  slyX (Ssed_0916): protein SlyX
  SO1061 (Ssed_0915): TPR domain protein
  spaP (Ssed_0914): Putative lipoprotein
  SO1059 (Ssed_0913): membrane alanine aminopeptidase N (EC 3.4.11.2)
Operon SO3895
  Sites: TTTTGTGATTCTTATCACGCAT at -324 (score 5); TTGTGTGATATCAATCATCTTT at -294 (score 4.6); TTTTGTGAACTTGATTAACAAG at -200 (score 3.8)
  SO3895 (Ssed_4007): HesA/MoeB/ThiF family protein related to EC-YgdL
Operon SO0572
  Site: TTTTTTGACTGAAGTCAAACTT at -108 (score 4.1)
  SO0572 (Ssed_0623): enoyl-CoA hydratase (EC 4.2.1.17)
Operon Ssed_2036
  Site: TTTCGTGACGCGCGTCACAGTT at -316 (score 4.6)
  Ssed_2036: TonB-dependent receptor
Operon SO4503-SO4502
  Sites: TAACTTGAGCTGGATCATCAAT at -153 (score 3.9); TTAAATGAGAGAGATCACGCAT at -59 (score 3.8)
  SO4503 (Ssed_4427): formate dehydrogenase chain D (EC 1.2.1.2)
  SO4502 (Ssed_4428): conserved domain protein
Operon Ssed_0144
  Site: TATTGAGAATTACTTCTCAAAT at -115 (score 4.2)
  Ssed_0144: hypothetical protein
Operon SO2589
  Site: AAACGTGATTTCAATCACACTT at -51 (score 5.1)
  SO2589 (Ssed_2637): isopenicillin N synthase
Operon menD-SO4574-menC-SO4576
  Site: TAAAGTGATCTACAACTCAAAT at -302 (score 4.4)
  menD (Ssed_0226): 2-succinyl-5-enolpyruvyl-6-hydroxy-3-cyclohexene-1-carboxylic-acid synthase (EC 2.2.1.9)
  SO4574 (Ssed_0225): 2-succinyl-6-hydroxy-2,4-cyclohexadiene-1-carboxylate synthase (EC 4.2.99.20)
  menC (Ssed_0224): O-succinylbenzoate-CoA synthase (EC 4.2.1.-)
  SO4576 (Ssed_0223): O-succinylbenzoic acid--CoA ligase (EC 6.2.1.26)
Operon fadD1
  Site: TTATGTGATGATGATCATAATT at -151 (score 5)
  fadD1 (Ssed_2523): Long-chain-fatty-acid--CoA ligase (EC 6.2.1.3)
Operon cydD-cydC
  Sites: AAAATTGATCTAGCTCAATTTT at -139 (score 4.1); TTTTGTGAATCCGTTAACAATT at -120 (score 4.7)
  cydD (Ssed_3849): Transport ATP-binding protein CydD
  cydC (Ssed_3848): Transport ATP-binding protein CydC
Operon purE
  Site: TATTGTGAAGTCATCCGGATAT at -217 (score 3.8)
  purE (Ssed_1333): phosphoribosylaminoimidazole carboxylase catalytic subunit (EC 4.1.1.21)
Operon cyaA
  Site: AAGTGTGATCTTGATCTCATTT at -90 (score 5.2)
  cyaA (Ssed_4132): Adenylate cyclase (EC 4.6.1.1)
Operon putP
  Site: TATTGAGCTTCCTATCAAACAT at -72 (score 3.9)
  putP (Ssed_1619): proline/sodium symporter PutP (TC 2.A.21.2.1) @ propionate/sodium symporter
Operon SO0543
  Site: TAATGTTAAATCGATCTCACTT at -213 (score 4.2)
  SO0543 (Ssed_0598): hypothetical protein
Operon swp_4930
  Site: TATTGTGCGCCTGATTACATAT at -77 (score 4.4)
  swp_4930 (Ssed_3221): transcriptional regulator, LysR family
Operon hutC-hutU-hutH
  Site: AGTTGTGATCCAACTTGTATTT at -150 (score 4.1)
  hutC (Ssed_4448): histidine utilization repressor
  hutU (Ssed_4447): urocanate hydratase (EC 4.2.1.49)
  hutH (Ssed_4446): histidine ammonia-lyase (EC 4.3.1.3)
Operon ilvC
  Site: TATAGTGATCTCAATCACTGCT at -78 (score 4)
  ilvC (Ssed_4166): Ketol-acid reductoisomerase (EC 1.1.1.86)
Operon SO2806
  Site: TAATGTGAATGGCGTCACACAG at -82 (score 4.5)
  SO2806 (Ssed_2877): hypothetical protein
Operon phhA-phhB
  Site: AACTGTGATGGAGTTAACAAAA at -75 (score 4.8)
  phhA (Ssed_2930): Phenylalanine-4-hydroxylase (EC 1.14.16.1)
  phhB (Ssed_2929): Pterin-4-alpha-carbinolamine dehydratase (EC 4.2.1.96)
Operon SO3553
  Site: GTAAGTGCTACGCATCACATTT at -233 (score 4.1)
  SO3553 (Ssed_1334): putative sulfate permease
Operon ccoN-ccoO-ccoQ-ccoP
  Site: TTTTTTGACATAGCTCAAGTAT at -177 (score 4.4)
  ccoN (Ssed_2211): Cbb3-type cytochrome c oxidase, subunit I, CcoN
  ccoO (Ssed_2212): Cbb3-type cytochrome c oxidase, subunit II, CcoO
  ccoQ (Ssed_2213): Cbb3-type cytochrome c oxidase, subunit IV, CcoQ
  ccoP (Ssed_2214): Cbb3-type cytochrome c oxidase, subunit III, CcoP
Operon astC-astA-astD-SO0620
  Sites: AACTGGTATTTTGATCACATTT at -141 (score 4.1); TTTCGTTATTAATGTCACTTAA at -121 (score 3.9)
  astC (Ssed_0809): Acetylornithine aminotransferase (EC 2.6.1.11) / N-succinyl-L,L-diaminopimelate aminotransferase (EC 2.6.1.17) / Succinylornithine transaminase (EC 2.6.1.81)
  astA (Ssed_0810): Arginine N-succinyltransferase (EC 2.3.1.109)
  astD (Ssed_0811): Succinylglutamic semialdehyde dehydrogenase (EC 1.2.1.71)
  SO0620 (Ssed_0812): FIG008480: hypothetical protein
Operon prlC
  Site: ATTTGAGAAGTAATTCTCAATA at -210 (score 4.1)
  prlC (Ssed_0145): Oligopeptidase A (EC 3.4.24.70)
Operon hcp-hcr
  Site: TAATGCAATTGGTATTATAATT at -170 (score 3.4)
  hcp (Ssed_1165): Hydroxylamine reductase (EC 1.7.-.-)
  hcr (Ssed_1166): Flavodoxin reductases (ferredoxin-NADPH reductases) family 1
Operon SO0939-Ssed_0881
  Site: TTTTGCGAACAAAATCACACTG at -349 (score 4.1)
  SO0939 (Ssed_0882): split-soret diheme cytochrome c
  Ssed_0881: hypothetical protein
Operon hmgR
  Site: ATTTGTGACATACCTATCAATT at -116 (score 4.5)
  hmgR (Ssed_2686): Tyrosine degradation transcriptional regulator, LysR family
Operon cadC-Ssed_0880
  Site: TAACGTGTTCCTTGTCACGAAT at -117 (score 4.1)
  cadC (Ssed_0879): transcriptional regulator-related protein
  Ssed_0880: hypothetical protein
Operon ompW
  Sites: TTTTGTGAGCTTGGTCATGTAT at -158 (score 4.5); TTAATTGATCTGGATCAATAAG at -108 (score 3.7)
  ompW (Ssed_1469): outer membrane protein W precursor
Operon SO3411
  Site: TATTGTGAAATATTTTACTGTT at -101 (score 4)
  SO3411 (Ssed_1339): tricorn protease homolog (EC 3.4.21.-)
Operon Spea_1673
  Site: AGTTGTTAAGTGGCTCCCAATT at -311 (score 3.9)
  Spea_1673 (Ssed_1709): hypothetical protein
Operon fdrC2-frdC1-frdB
  Sites: TGTTTTGATCTGCCTCACGGTT at -104 (score 4.4); ATATGTGAGCGACATTATGATT at -74 (score 3.9)
  fdrC2 (Ssed_4115): Fumarate reductase cytochrome b subunit
  frdC1 (Ssed_4114): Fumarate reductase cytochrome b subunit
  frdB (Ssed_4113): Succinate dehydrogenase iron-sulfur protein (EC 1.3.99.1)
Operon frdC1
  Site: GTTTGTGATCTGCTTCAAATAG at -126 (score 4.5)
  frdC1 (Ssed_4116): Fumarate reductase cytochrome b subunit
Operon yfiA-2
  Sites: TTTTGAGAGGCAAATAAAAAAA at -222 (score 3.8); AAACGTGATTTAGATCACGACT at -76 (score 4.6)
  yfiA-2 (Ssed_1169): Ribosome hibernation protein YfiA
Operon fahA-maiA
  Site: GAGCGTGATTCATGTCACACTA at -116 (score 4.1)
  fahA (Ssed_2927): Fumarylacetoacetate hydrolase family protein
  maiA (Ssed_2926): Maleylacetoacetate isomerase (EC 5.2.1.2)
Operon SO3553
  Site: GTAAGTGCTACGCATCACATTT at -233 (score 4.1)
  SO3553 (Ssed_1334): putative sulfate permease
Operon Sfri_4035-Sfri_4034-Sfri_4033
  Site: TTTGTTGATCCTTATCAAAAAA at -107 (score 4.2)
  Sfri_4035 (Ssed_3889): Conserved hypothetical signal peptide protein
  Sfri_4034 (Ssed_3890): FMN-binding domain-containing protein
  Sfri_4033 (Ssed_3891): PepSY-associated TM helix domain-containing protein
Operon omp35
  Site: AAACATGATCTAGTCCACAATT at -151 (score 4.4)
  omp35 (Ssed_4009): outer membrane porin
Operon kefA
  Site: ATTCATGATCCACTTCACCTAG at -154 (score 4.2)
  kefA (Ssed_0457): mechanosensitive ion channel
Operon psrA-psrB-psrC
  Site: ACATTAGATAAATATCACATTT at -228 (score 3.9)
  psrA (Ssed_4047): polysulfide reductase, subunit A
  psrB (Ssed_4046): polysulfide reductase, subunit B
  psrC (Ssed_4045): polysulfide reductase, subunit C
Operon mtrD-mtrE-mtrF-omcA
  Sites: TTATGTGACAAAAGTCTCAACT at -291 (score 4); TAGCGTGACCAAGATCACACTT at -174 (score 4.8)
  mtrD (Ssed_1530): periplasmic decaheme cytochrome c, MtrD
  mtrE (Ssed_1529): outer membrane protein, MtrE
  mtrF (Ssed_1528): surface localized decaheme cytochrome c lipoprotein, MtrF
  omcA (Ssed_1527): surface localized decaheme cytochrome c lipoprotein, OmcA
Operon SO3541
  Site: AACTGTGATCTGCGTCACATGG at -214 (score 4.2)
  SO3541 (Ssed_1187): sodium:alanine symporter family protein
Operon purT
  Site: TAAAGTGATCCACTACACACTT at -160 (score 4.6)
  purT (Ssed_0973): phosphoribosylglycinamide formyltransferase 2 (EC 2.1.2.-)
Operon SO3551-Ssed_1336
  Site: AAATGTGATGCGTAGCACTTAC at -273 (score 4.4)
  SO3551 (Ssed_1335): RNA polymerase sigma-70 factor, ECF subfamily
  Ssed_1336: hypothetical protein
Operon SO1603-SO1602-Sputcn32_1325-SO1599-SO1597
  Site: TTATTTGACCTGGATCACGCTT at -267 (score 4.6)
  SO1603 (Ssed_3201): putative transcriptional regulator, inferred for PFA pathway
  SO1602 (Ssed_3202): omega-3 polyunsaturated fatty acid synthase subunit, PfaA
  Sputcn32_1325 (Ssed_3203): omega-3 polyunsaturated fatty acid synthase PfaB
  SO1599 (Ssed_3204): omega-3 polyunsaturated fatty acid synthase subunit, PfaC
  SO1597 (Ssed_3205): enoyl-[acyl-carrier-protein] reductase [FMN] (EC 1.3.1.9), inferred for PFA pathway
Operon SO1414-SO1413
  Sites: AATCGGGATTAGCTTCACGCAA at -280 (score 3.8); CTTTGTGAGTTACCTCATGTAA at -239 (score 4.1); CTTCGAGATCTGCTTCACGAAT at -116 (score 4)
  SO1414 (Ssed_4184): flavocytochrome c flavin subunit
  SO1413 (Ssed_4185): flavocytochrome c heme subunit
Operon pepQ-SO0023-trkH-1-hemG
  Site: TTTTCTGATAGATTTTACATCA at -48 (score 3.8)
  pepQ (Ssed_0024): Xaa-Pro dipeptidase PepQ (EC 3.4.13.9)
  SO0023 (Ssed_0025): FIG000605: protein co-occurring with transport systems (COG1739)
  trkH-1 (Ssed_0026): potassium uptake protein TrkH
  hemG (Ssed_0027): protoporphyrinogen IX oxidase, oxygen-independent, HemG (EC 1.3.-.-)
Operon Ssed_0240-nrfB-nrfC-nrfD-2
  Site: TTGTTTGATTTAAATCAAGGTT at -100 (score 4.1)
  Ssed_0240: hypothetical protein
  nrfB (Ssed_0241): Cytochrome c-type protein NrfB precursor
  nrfC (Ssed_0242): 4Fe-4S ferredoxin iron-sulfur binding domain-containing protein
  nrfD-2 (Ssed_0243): nitrite reductase, quinol dehydrogenase component, NrfD
Operon SO4142-SO4143-SO4144
  Site: AAAGGTGATCAACATCAAATTT at -112 (score 4.7)
  SO4142 (Ssed_4058): cytochrome c family protein
  SO4143 (Ssed_4059): hypothetical protein
  SO4144 (Ssed_4060): octaheme tetrathionate reductase
Operon SO3811-ppiA-SO3813-ampG
  Site: TAACGTGATGAAAGTAAAATTT at -203 (score 4.3)
  SO3811 (Ssed_3439): lipoprotein, putative
  ppiA (Ssed_3440): peptidyl-prolyl cis-trans isomerase ppiA precursor (EC 5.2.1.8)
  SO3813 (Ssed_3441): hypothetical protein
  ampG (Ssed_3442): AmpG permease
Operon cydA-cydB
  Site: TAGTGTGAAGTTCGTCGTAAAA at -203 (score 4)
  cydA (Ssed_3118): cytochrome d ubiquinol oxidase, subunit I, CydA
  cydB (Ssed_3117): cytochrome d ubiquinol oxidase, subunit II, CydB
Operon mccA
  Sites: TATTGTGACCCACTCAAGATTT at -324 (score 4); TTTTTTGAAATGTTTAACCTAC at -233 (score 3.7); AAGTGTGCTTTGAAGCAAATTT at -158 (score 4.2)
  mccA (Ssed_0493): cytochrome c, putative
Operon mccA
  Site: TTTTGTGACCCCGTTAGCCTTT at -331 (score 4.3)
  mccA (Ssed_0482): cytochrome c, putative
Operon cymA
  Site: CAGTATGATCTAGTTTATAATT at -86 (score 3.7)
  cymA (Ssed_0216): membrane anchored tetraheme cytochrome c, CymA
Operon yniC
  Site: AAGTTTGAATCAGATCACACTC at -296 (score 4.2)
  yniC (Ssed_0437): 2-deoxyglucose-6-phosphate hydrolase YniC
Operon ppc-yceB
  Site: CCGAGTGATGTAGAGCACATAA at -111 (score 3.9)
  ppc (Ssed_4278): phosphoenolpyruvate carboxylase (EC 4.1.1.31)
  yceB (Ssed_4279): uncharacterized lipoprotein YceB precursor
Operon hyaA-hyaB-hydC-hyaD-hyaE-hyaF
  Site: AAAGATGATCTAGTTCATATTG at -162 (score 4)
  hyaA (Ssed_1908): Quinone-reactive Ni/Fe-hydrogenase small chain precursor (EC 1.12.5.1)
  hyaB (Ssed_1907): Quinone-reactive Ni/Fe-hydrogenase large chain (EC 1.12.5.1)
  hydC (Ssed_1906): Ni,Fe-hydrogenase I cytochrome b subunit
  hyaD (Ssed_1905): Hydrogenase maturation protease (EC 3.4.24.-)
  hyaE (Ssed_1904): NiFe hydrogenase assembly chaperone, HyaE
  hyaF (Ssed_1903): NiFe hydrogenase assembly protein, HypF
Operon mtrC-mtrA-mtrB
  Site: TAGGCTGATCTAGGTCACACAT at -191 (score 4)
  mtrC (Ssed_1525): surface localized decaheme cytochrome c lipoprotein, MtrC
  mtrA (Ssed_1524): periplasmic decaheme cytochrome c, MtrA
  mtrB (Ssed_1523): outer membrane protein, MtrB
Operon nqrA-2-nqrB-2-nqrC-2-nqrD-1-nqrE-2-nqrF-2
  Site: CAGCGTGATTGCGGTCGCATTT at -130 (score 4.1)
  nqrA-2 (Ssed_3431): Na(+)-translocating NADH-quinone reductase subunit A (EC 1.6.5.-)
  nqrB-2 (Ssed_3430): Na(+)-translocating NADH-quinone reductase subunit B (EC 1.6.5.-)
  nqrC-2 (Ssed_3429): Na(+)-translocating NADH-quinone reductase subunit C (EC 1.6.5.-)
  nqrD-1 (Ssed_3428): Na(+)-translocating NADH-quinone reductase subunit D (EC 1.6.5.-)
  nqrE-2 (Ssed_3427): Na(+)-translocating NADH-quinone reductase subunit E (EC 1.6.5.-)
  nqrF-2 (Ssed_3426): Na(+)-translocating NADH-quinone reductase subunit F (EC 1.6.5.-)
Operon Swoo_2741
  Site: AAAGGTGATATTGATCCCAAAT at -106 (score 4.4)
  Swoo_2741 (Ssed_1848): Alkyl hydroperoxide reductase subunit C-like protein
Operon moaA-moaB-moaC-moaD-moaE-modA-modB-modC
  Site: GTATGTGAGGGGTGTCACAAAA at -221 (score 4.4)
  moaA (Ssed_4402): molybdenum cofactor biosynthesis protein MoaA
  moaB (Ssed_4401): molybdenum cofactor biosynthesis protein MoaB
  moaC (Ssed_4400): molybdenum cofactor biosynthesis protein MoaC
  moaD (Ssed_4399): molybdenum cofactor biosynthesis protein MoaD
  moaE (Ssed_4398): molybdenum cofactor biosynthesis protein MoaE
  modA (Ssed_4397): molybdenum ABC transporter, substrate-binding protein (TC 3.A.1.8.1)
  modB (Ssed_4396): molybdenum transport system permease protein ModB (TC 3.A.1.8.1)
  modC (Ssed_4395): molybdenum transport ATP-binding protein ModC (TC 3.A.1.8.1)
Operon mdh
  Site: TTTATTGATGTAGAACAAAAAT at -136 (score 4.1)
  mdh (Ssed_0952): malate dehydrogenase (EC 1.1.1.37)
Operon Ssed_0791
  Sites: AAGTGTGATCTGACGCCGATTT at -164 (score 3.8); AACTTTGAACTTGTTCAAGTAT at -103 (score 3.9)
  Ssed_0791: hypothetical protein
Operon SO2871-SO2872
  Site: TTTTGTGACTTTGCTCACCTTT at -64 (score 5)
  SO2871 (Ssed_2438): arsenate reductase (EC 1.20.4.1)
  SO2872 (Ssed_2439): hypothetical protein
Operon Shew_1222
  Site: AAAGGTGATCGATATCACATAT at -145 (score 5.1)
  Shew_1222 (Ssed_1323): hypothetical protein
Operon Shewana3_0734
  Sites: AAAGATGATTGATATCACACAA at -223 (score 4.3); ATGCGTGATAAGAATCACAAAA at -193 (score 4.8)
  Shewana3_0734 (Ssed_4008): outer membrane porin, putative
Operon fdrC-frdA-frdB
  Sites: TGTTTTGATCTGCCTCACGGTT at -104 (score 4.4); ATATGTGAGCGACATTATGATT at -74 (score 3.9)
  fdrC (Ssed_4115): fumarate reductase cytochrome b subunit
  frdA (Ssed_4114): succinate dehydrogenase flavoprotein subunit (EC 1.3.99.1)
  frdB (Ssed_4113): succinate dehydrogenase iron-sulfur protein (EC 1.3.99.1)
Operon cyaC
  Site: TCATTTGACAAAGATCACAAAT at -103 (score 4.3)
  cyaC (Ssed_1130): Adenylate cyclase (EC 4.6.1.1)
Operon etfD
  Site: TTTTGTGACACCCCTCACATAC at -150 (score 4.8)
  etfD (Ssed_4403): Electron transfer flavoprotein-ubiquinone oxidoreductase (EC 1.5.5.1)
